Ca2+ signaling pathway of lamina cribrosa remodeling in glaucoma
The molecular mechanisms underlying retinal ganglion cell apoptosis and optic nerve regeneration in glaucoma (Review). Xiaotong Wang, et al. Int J Mol Med. 2025 Apr;55(4). PMC11878485, F3

Ca2+ signaling pathway of lamina cribrosa remodeling in glaucoma. IP3R, inositol 1,4,5-trisphosphate receptor; mito, mitochondria; ER, endoplasmic reticulum; RYR, ryanodine receptor; n, nucleus; TF, transcription factor

Text mining of the figure suggests these Homo sapiens genes: UBXN11, ITPR1, ITPR3, RYR1, RYR2, RYR3, TF
